protein N-glycosylation initial phase (eukaryotic)

22 reactions in ModelSEED biochemistry, ordered through shared intermediates.

1. UDP-glucose dolichyl-phosphate glucosyltransferase (rxn17502): DOLICHOLP + UDP-GLUCOSE <=> UDP + CPD-166. EC 2.4.1.117
2. ALG6 (rxn24095): CPD-166 + CPD-5168 <=> H+ + CPD-5169 + DOLICHOLP. EC 2.4.1.267
3. dolichyl-phosphate mannose synthase (rxn17615): GDP-mannose + DOLICHOLP <=> GDP + CPD-171. EC 2.4.1.83
4. Man5GlcNAc2-PP-Dol mannosyltransferase (rxn24087): CPD-171 + CPD-5164 <=> H+ + CPD-5165 + DOLICHOLP. EC 2.4.1.258
5. dolichol phosphate N-acetylglucosamine-1-phosphotransferase (rxn17718): UDP-N-acetylglucosamine + DOLICHOLP <=> UMP + CPD-190. EC 2.7.8.15
6. N,N'-diacetylchitobiosylpyrophosphoryldolichol synthase (rxn17519): UDP-N-acetylglucosamine + CPD-190 <=> UDP + H+ + NN-DIACETYLCHITOBIOSYLDIPHOSPHODOLICHO. EC 2.4.1.141
7. GDP-mannose:chitobiosyldiphosphodolichol beta-D-mannosyltransferase (rxn17521): GDP-mannose + NN-DIACETYLCHITOBIOSYLDIPHOSPHODOLICHO <=> GDP + H+ + ALPHA-D-MANNOSYLCHITOBIO. EC 2.4.1.142
8. Alg2 mannosyltransferase (ambiguous) (rxn24081): GDP-mannose + ALPHA-D-MANNOSYLCHITOBIO <=> GDP + H+ + CPD-5161. EC 2.4.1.132
9. Alg2 mannosyltransferase (ambiguous) (rxn24083): GDP-mannose + CPD-5161 <=> GDP + H+ + CPD-5162. EC 2.4.1.257
10. GDP-Man:Man3GlcNAc2-PP-Dol alpha-1,2-mannosyltransferase (rxn24085): 2 GDP-mannose + CPD-5162 <=> 2 GDP + 2 H+ + CPD-5164. EC 2.4.1.131
11. unnamed reaction (rxn47751): CPD-5164 [inside] <=> CPD-5164 [outside]
12. dolichyldiphosphooligosaccharide-protein oligosaccharyltransferase (rxn17504): OLIGOSACCHARIDE-DIPHOSPHODOLICHOL + Protein-L-Asparagine <=> H+ + Dolichyl diphosphate + Glycoprotein-Asn-oligosaccharides. EC 2.4.1.119, 2.4.99.18
13. ALG9 mannosyltransferase (rxn24089): CPD-171 + CPD-5165 <=> H+ + CPD-5166 + DOLICHOLP. EC 2.4.1.259
14. Dol-P-Man:Man7GlcNAc2-PP-Dol alpha-1,6-mannosyltransferase (rxn24091): CPD-171 + CPD-5166 <=> H+ + CPD-5167 + DOLICHOLP. EC 2.4.1.260
15. ALG9 mannosyltransferase (rxn24093): CPD-171 + CPD-5167 <=> H+ + CPD-5168 + DOLICHOLP. EC 2.4.1.261
16. 2.4.1.117-RXN (rxn30574): UDP-glucose + DOLICHOLP <=> UDP + CPD-166. EC 2.4.1.117, 2.4.1.117-
17. Dol-P-Glc:Glc1Man9GlcNAc2-PP-Dol alpha-1,3-glucosyltransferase (rxn24097): CPD-166 + CPD-5169 <=> H+ + CPD-5170 + DOLICHOLP. EC 2.4.1.265
18. ALG10 (rxn24099): CPD-166 + CPD-5170 <=> H+ + DOLICHOLP + OLIGOSACCHARIDE-DIPHOSPHODOLICHOL. EC 2.4.1.256
19. - (rxn32904): CPD-171 [inside] <=> CPD-171 [outside]
20. unnamed reaction (rxn42519): CPD-166 [inside] <=> CPD-166 [outside]
21. unnamed reaction (rxn42839): CPD-166 + CPD-5170 <=> H+ + DOLICHOLP + CPD-18076. EC 2.4.1.256
22. unnamed reaction (rxn47995): Protein-L-Asparagine + CPD-18076 <=> H+ + Dolichyl diphosphate + CPD-18077

Classes: Oligosaccharide Biosynthesis; Protein Glycosylation; Protein Modification; Glycan Biosynthesis; Macromolecule Modification; Glycan Pathways; Carbohydrate Biosynthesis